Possible Homo sapiens genes, matched automatically to the figure's text: VDR, CYP2R1, CYP27A1, CSF1R, IL1B
Possible Mus musculus genes, matched automatically to the figure's text: Vdr, Cyp2r1, Cyp27a1, Csf1r, oh

Caption: Vitamin D receptor (VDR) stimulation reduces the inflammatory responses in microglia. (A) The biosynthetic pathway of the active form of vitamin D3 (1,25‐(OH)2D3). Vitamin D3 is derived either from diet or from de novo synthesis dependent on ultraviolet‐B (UV‐B)‐induced conversion of 7‐dehydrocholesterol (7‐DHC), an intermediate product of the mevalonate pathway. 1,25‐(OH)2D3 is produced by the sequential hydroxylation of vitamin D3 by CYP2R1/CYP27A1 (25‐hydroxylases) in the liver and CYP27B1 (1α‐hydroxylase) in the kidney. (B) Proposed actions of 1,25‐(OH)2D3 on microglial phenotype. Activation of VDR inhibits extracellular signal‐regulated kinase (ERK) phosphorylation and arrests nuclear translocation of NF‐κB that mediates the production of pro‐inflammatory factors in microglia. In addition, VDR activation increases the expression of an anti‐inflammatory cytokine IL‐10 that induces the expression of SOCS3, an inhibitor of Janus kinase (JAK)/ signal transducers and activators of transcription (STAT) signaling. VDR is also expressed in neurons and triggers the upregulation of IL‐34, which activates its receptor (colony stimulating factor‐1 receptor; CSF1R) in microglia to suppress the inflammatory responses
Paper: Nuclear receptors of NR1 and NR4 subfamilies in the regulation of microglial functions and pathology. Hiroshi Katsuki. Pharmacol Res Perspect. 2021 Dec;9(6):e00766. PMC8532137, F1
Pathway figure: Nuclear receptors of NR1 and NR4 subfamilies in the regulation of microglial functions and pathology
